Relations of Homo sapiens OCM in Comparative Toxicogenomics Database, through Pathway Commons

OCM is affected by Lactic Acid [PMID 30851411]; amiodarone [PMID 19774075]; benzo[a]pyrene [PMID 27901495]; cadmium atom [PMID 24376830]; valproic acid [PMID 29154799].